MNXR155394: reaction in the MetaNetX namespace

Reaction: CDP-1,2-ditetradecanoylglycerol (MNXM1092682) + diphosphate (MNXM11) = 1,2-ditetradecanoyl-sn-glycerol 3-phosphate (MNXM1092933) + CTP (MNXM1103718)
Not balanced or not checked.

The same reaction in each source database:
- BiGG CTHG: Diphosphate + CDP-1,2-ditetradecanoylglycerol = CTP C9H12N3O14P3 + 1,2-ditetradecanoyl-sn-glycerol 3-phosphate
